# Guanylyl Cyclase receptors
Organism: Homo sapiens
Source: HPMR, mainclass

Members (6):
GUCY2C, GUCY2D, GUCY2F, NPR1, NPR2, NPR3